Organism: Homo sapiens

Complexes listed under this subunit:
1. [this subunit] x3 [PDB; PDB:4pxj]

Subunit: MAPK8IP3